# Acute Myeloid Leukemia (part 3 of 3)
Organism: Homo sapiens
SIGNOR pathway: SIGNOR-AML

Causal relations, from stimulus to outcome:
ERK1/2 (protein family) stabilizes MYC [nuclear factor] by phosphorylation at Ser62 (LLPTPPLsPSRRSGL).
  Evidence (PMID 11018017; Rattus norvegicus, embryonic fibroblast): Phosphorylation of Ser 62 is required for Ras-induced stabilization of Myc, likely mediated through the action of ERK.

ERK1/2 (protein family) stabilizes BCL2 by phosphorylation at Ser70 (RDPVARTsPLQTPAA), Thr56 (FSSQPGHtPHPAASR), Ser87 (AAAGPALsPVPPVVH), Thr74 (ARTSPLQtPAAPGAA).
  Evidence (PMID 10677502; Chlorocebus aethiops, COS cell): Erk1 and erk2 directly phosphorylate bcl2 exclusively at ser-70.
  Evidence (PMID 10669763; Homo sapiens): The results of this study reveal the following novel findings: destruction of the three putative MAP kinase sites at positions 56, 74, and 87 results in ubiquitination and subsequent degradation of the protein. Progressive inactivation of these MAP kinase sites revealed that Bcl-2 stability is mainly regulated by phosphorylation at Thr74 and Ser87.
  Evidence (PMID 10669763; Homo sapiens, HeLa cell): The results of this study reveal the following novel findings: destruction of the three putative MAP kinase sites at positions 56, 74, and 87 results in ubiquitination and subsequent degradation of the protein. Progressive inactivation of these MAP kinase sites revealed that Bcl-2 stability is mainly regulated by phosphorylation at Thr74 and Ser87, with Ser87 phosphorylation playing a predominant role. TNF-α or the MAP kinase-specific inhibitor PD98059 diminishes Ser87 phosphorylation of Bcl-2 in vivo, while activated ERK2 induces phosphorylation of Bcl-2 in vivo and in vitro.

ERK1/2 (protein family) down-regulates ETV6 [nuclear factor] by phosphorylation at Ser213 (DNMIRRLsPAERAQG).
  Evidence (PMID 15060146; Mus musculus, NIH-3T3 cell): Leukemia-related transcription factor TEL is negatively regulated through extracellular signal-regulated kinase-induced phosphorylation. Overexpressed TEL becomes phosphorylated in vivo by activated ERK. TEL is also directly phosphorylated in vitro by ERK. The inducible phosphorylation sites are Ser(213) and Ser(257).

AKT (protein family: AKT1, AKT2, AKT3) up-regulates MTOR (indirect).
  Evidence (PMID 12782654; Homo sapiens, muscle, skeletal muscle): It was shown recently that akt activates mtor through direct phosphorylation of tsc2 the serine/threonine kinase akt is an upstream positive regulator of the mammalian target of rapamycin (mtor). However, the mechanism by which akt activates mtor is not fully understood. The known pathway by which akt activates mtor is via direct phosphorylation and tuberous sclerosis complex 2 (tsc2), which is a negative regulator of mtor.

AKT (protein family) acts, with unknown effect, on MTOR by phosphorylation at Ser2448 (RSRTRTDsYSAGQSV).
  Evidence (PMID 10910062; Homo sapiens): AKT phosphorylated mTOR at two COOH-terminal sites (Thr2446 and Ser2448) in vitro, Ser2448 was the major phosphorylation site in insulin-stimulated or -activated AKT-expressing human embryonic kidney cells. These results demonstrate that mTOR is a direct target of the PI3K-AKT signaling pathway in mitogen-stimulated cells, and that the identified AKT phosphorylation sites are nested within a repressor domain that negatively regulates the catalytic activity of mTOR.

AKT (protein family) down-regulates FOXO (protein family) [nuclear factor] by relocalization.
  Evidence (PMID 18423396; Mus musculus, MEF cell): Akt1/PKBalpha was found to be the major regulator of phosphorylation and nuclear export of FoxO1, whose presence in the nucleus strongly attenuates adipocyte differentiation

AKT (protein family) up-regulates the activity of MDM2 by phosphorylation at Ser188 (RKRHKSDsISLSFDE), Ser186 (RQRKRHKsDSISLSF), Ser166 (SSRRRAIsETEENSD).
  Evidence (PMID 15169778; Homo sapiens): Stabilization of mdm2 via decreased ubiquitination is mediated by protein kinase b/akt-dependent phosphorylationhere we show that pkb inhibits mdm2 self-ubiquitination via phosphorylation of mdm2 on ser(166) and ser(188)
  Evidence (PMID 11504915; Homo sapiens): Mitogen-induced activation of phosphatidylinositol 3-kinase (pi3-kinase) and its downstream target, the akt/pkb serine-threonine kinase, results in phosphorylation of mdm2 on serine 166 and serine 186. Phosphorylation on these sites is necessary for translocation of mdm2 from the cytoplasm into the nucleus.Both akt expression and serum treatment induced phosphorylation of mdm2 at ser186.
  Evidence (PMID 15169778; Homo sapiens): Stabilization of mdm2 via decreased ubiquitination is mediated by protein kinase b/akt-dependent phosphorylation.

AKT (protein family) down-regulates the activity of FOXO (protein family) [nuclear factor] by phosphorylation at Ser315 (DFRSRTNsNASTVSG), Ser253 (APRRRAVsMDNSNKY), Thr32 (QSRPRSCtWPLQRPE).
  Evidence (PMID 19188143; Homo sapiens, breast cancer cell, prostate gland cancer cell, leukemia cell, glioblastoma cell): Akt-dependent phosphorylation of foxo3a (thr32, ser253, and ser315 for human foxo3) enhances foxo3a/14?3?3 Interaction and promotes foxo3a nuclear export to the cytoplasm, resulting in the repression of foxo3a transcriptional function
  Evidence (PMID 19188143; Homo sapiens, breast cancer cell, prostate gland cancer cell, leukemia cell, glioblastoma cell): Akt-dependent phosphorylation of foxo3a (thr32, ser253, and ser315 for human foxo3) enhances foxo3a/14-3-3 Interaction and promotes foxo3a nuclear export to the cytoplasm, resulting in the repression of foxo3a transcriptional function

AKT (protein family) down-regulates FOXO (protein family) [nuclear factor] by phosphorylation at Ser262 (TFRPRSSsNASSVST), Ser256 (SPRRRAAsMDNNSKF), Thr32 (QSRPRSCtWPLPRPE), Ser197 (APRRRAAsMDSSSKL), Ser319 (TFRPRTSsNASTISG), Thr24 (LPRPRSCtWPLPRPE).
  Evidence (PMID 21620960; Homo sapiens): Akt phosphorylates members of the foxo factors (forkhead family of transcription factors), leading to binding of 14-3-3 proteins and cytoplasmic localisation. In particular, akt phosphorylates foxo1 on thr24, ser256 and ser319. Foxo 3alfa and foxo4 are phosphorylated on equivalent sites. In addition, phosphorylation of afx by protein kinase b inhibits its transcriptional activity.
  Evidence (PMID 16272144; Homo sapiens): Foxo4 transcription factor, also referred to afx, contains three putative phosphorylation motif sites for protein kinase b (pkb), thr32, ser197, and ser262, and it is proposed that phosphorylated foxo4 stays in the cytosol and is imported to the nucleus through dephosphorylation to induce target gene expression
  Evidence (PMID 10377430; in vitro, CV-1 cell): Here we show that the activation of phosphatidylinositol 3 (PI3) kinase by extracellular growth factors induces phosphorylation, nuclear export, and transcriptional inactivation of FKHR1, a member of the FKHR subclass of the forkhead family of transcription factors. Protein kinase B (PKB)/Akt, a key mediator of PI3 kinase signal transduction, phosphorylated recombinant FKHR1 in vitro at threonine-24 and serine-253. Mutants FKHR1(T24A), FKHR1(S253A), and FKHR1(T24A/S253A) were resistant to both PKB/Akt-mediated phosphorylation and PI3 kinase-stimulated nuclear export.
  Evidence (PMID 21798082; Homo sapiens): Akt inactivates protein degradation by phosphorylating and thus repressing the transcription factors of the foxo family, and stimulates protein synthesis via the mammalian target of rapamycin (mtor) and glycogen synthase kinase 3b (gsk3b).
  Evidence (PMID 11237865; Homo sapiens): The transcription factor, forkhead in rhabdomyosarcoma (fkhr), is phosphorylated at three amino acid residues (thr-24, ser-256 and ser-319) by protein kinase b (pkb)alpha.Fkhr (forkhead in rhabdomyosarcoma), afx (all1 fused gene from chromosome x) and fkhrl1 (fkhr-like 1) are phosphorylated directly by pkb in cells, preventing them from stimulating gene transcription and leading to their exit from the nucleus
  Evidence (PMID 18394876; Homo sapiens): The phosphorylation of the two remaining akt-dependent sites inhibits foxo6 transcriptional activity

AKT (protein family) destabilizes FOXO (protein family) [nuclear factor] by phosphorylation.
  Evidence (PMID 21440011; Homo sapiens): Phosphorylation of FoxOs by Akt inhibits transcriptional functions of FoxOs and contributes to cell survival, growth and proliferation.The PI3K/Akt signaling regulates cell proliferation and survival in part by phosphorylating FoxOs to promote their interaction with 14-3-3 protein that results in nuclear exclusion and eventual ubiquitin proteasome pathway (UPP)-dependent degradation of FoxOs

AKT (protein family) down-regulates BRAF by phosphorylation at Ser428 (GPQRERKsSSSSEDR), Ser364 (FGQRDRSsSAPNVHI), Thr440 (EDRNRMKtLGRRDSS).
  Evidence (PMID 10869359; Homo sapiens): We show that phosphorylation of b-raf by akt occurs at multiple residues within its amino terminal regulatory domain, at both the conserved and unique phosphorylation sites. Akt phosphorylated b-raf on s364 and s428 to inactivate its kinase activity b-raf contains three akt consensus sites, table i. One site, ser364 is conserved with c-raf;however, two sites, ser428 and thr439, are unique to b-raf

AKT (protein family) down-regulates the activity of GSK3B by phosphorylation at Ser9 (SGRPRTTsFAESCKP).
  Evidence (PMID 23552696; Homo sapiens): Active AKT, a common mediator of cell survival signals induced by radiation through multiple intracellular signaling pathways,11, 12 suppresses apoptosis. AKT positively regulates cyclin D1 expression through inactivation of glycogen synthase kinase 3_ (GSK3_). The AKT-mediated phosphorylation of glycogen synthase kinase 3_ on serine9 decreases its kinase activity for Thr286 of cyclin D1, which inhibits the nuclear export and the cytoplasmic proteasomal degradation of cyclin D1

AKT (protein family) up-regulates EP300 [nuclear factor] by phosphorylation at Ser1834 (MLRRRMAsMQRTGVV); target in P300/PCAF.
  Evidence (PMID 16926151; Homo sapiens): We find that suberoylanilide hydroxamic acid stimulates akt activity, which is required to phosphorylate p300 at ser(1834). Akt-mediated phosphorylation of p300 dramatically increases its acetyltransferase activity
  Evidence (PMID 17964260; Homo sapiens): Akt1 and 2 promote the association of myod with p300 and pcaf acetyltransferases, via direct phosphorylation of p300.

AKT (protein family) down-regulates the activity of EZH2 [nuclear factor] by phosphorylation at Ser21 (CWRKRVKsEYMRLRQ).
  Evidence (PMID 16224021; Homo sapiens): Enhancer of zeste homolog 2 (ezh2) is a methyltransferase that plays an important role in many biological processes through its ability to trimethylate lysine 27 in histone h3. Here, we show that akt phosphorylates ezh2 at serine 21 and suppresses its methyltransferase activity by impeding ezh2 binding to histone h3

MEIS1 (Homeobox protein Meis1) [nuclear factor] up-regulates Proliferation (phenotype) (indirect).
  Evidence (PMID 19109563; Homo sapiens, leukemia cell): These results show that MEIS1 expression is important for MLL-rearranged leukemias and suggest that MEIS1 promotes cell-cycle entry.Flow cytometric analysis of PI-stained nuclei showed that Meis1 knockdown led to a cell-cycle arrest in the G0/G1 phase.

MEIS1 [nuclear factor] down-regulates Differentiation (phenotype) (indirect).
  Evidence (PMID 14701735; Homo sapiens, hematopoietic stem cell): Here we demonstrate that MLL-ENL immortalizes cells mainly through inducing a reversible block on myeloid differentiation that is dependent on upregulation of Hoxa9 and Meis1 and that enforced expression of these two genes is sufficient to substitute for MLL-ENL function.

MEIS1 [nuclear factor] down-regulates Apoptosis (phenotype) (indirect).
  Evidence (PMID 19109563; Homo sapiens, leukemia cell): To discern the mechanisms by which Meis1 inhibition leads to reduced cell growth, we performed cell-cycle and apoptosis analyses.Meis1 knockdown also resulted in increased apoptosis, as evidenced by increased uptake of PI and a stain for activated caspases (CaspaTag) by M26-transduced cells compared with control cells. These results indicate that Meis1 is required for proliferation and survival of 4166 leukemia cells.

SP1 (Transcription factor Sp1) [nuclear factor] increases the expression of ID1 [nuclear factor] by transcriptional regulation (indirect).
  Evidence (PMID 18025157; Homo sapiens): We show that the ID1 and ID2 promoters are activated by PML-RARalpha but, unexpectedly, not by wild-type RARalpha/RXR. Our data support a model in which the PML-RARalpha fusion protein regulates a novel class of target genes by interaction with the Sp1 and NF-Y transcription factors, without directly binding to the DNA, defining a gain-of-function for the oncoprotein.

PARP1 (Poly [ADP-ribose] polymerase 1) [nuclear factor] down-regulates Apoptosis (phenotype) (indirect).
  Evidence (PMID 11907276; Mus musculus): Caspase-3 cleaves parp-1. During cd95-mediated apoptosis proteolytic inactivation of parp-1 by caspases prevents atp depletion and thereby ensures the execution of the apoptotic process

WT1 (Wilms tumor protein) [nuclear factor] down-regulates Proliferation (phenotype) (indirect).
  Evidence (PMID 25601757; Homo sapiens, HL-60 cell): Cell proliferation was stimulated by the knockdown of either TET2 or WT1 gene in KG-1 cells, but not additively by the co-depletion of both genes. Collectively, these results suggest that TET2 and WT1 function in the same pathway to inhibit leukemia cell proliferation and colony formation.

WT1 [nuclear factor] increases the expression of DNMT3A by transcriptional regulation.
  Evidence (PMID 23042785; Homo sapiens): Here, we show that Wilms' tumour 1 (WT1), a developmental master regulator that can also act as a tumour suppressor or oncoprotein, transcriptionally regulates the de novo DNA methyltransferase 3A (DNMT3A) and that cellular WT1 levels can influence DNA methylation of gene promoters genome-wide. we demonstrate that depletion of WT1 by short-interfering RNAs leads to reduced DNMT3A in Wilms' tumour cells and human embryonal kidney-derived cell lines. Chromatin immunoprecipitation assays demonstrate WT1 recruitment to the DNMT3A promoter region and reporter assays confirm that WT1 directly transactivates DNMT3A expression.

ID1 (DNA-binding protein inhibitor ID-1) [nuclear factor] up-regulates AKT (protein family) by binding.
  Evidence (PMID 26084673; Homo sapiens, Kasumi-1 cell): We have determined that Id1 physically interacts with AKT1, through its C-terminal region, and promotes AKT1 phosphorylation;

STAT5A (Signal transducer and activator of transcription 5A) [nuclear factor] increases the expression of miR-155 (microRNA) by transcriptional regulation (indirect).
  Evidence (PMID 23132946; Homo sapiens): We then showed that ectopic expression of MLL fusion genes in both human and mouse normal hematopoietic stem/progenitor cells could significantly down-regulate endogenous expression of miR-495 and that the depletion of MLL fusions resulted in the up-regulation of miR-495. Thus, our data suggest that there is an MLL-fusion–mediated negative regulation of the production of miR-495 in hematopoietic cells.

STAT5A [nuclear factor] increases the expression of BCL2L1 by transcriptional regulation.
  Evidence (PMID 15626738; Mus musculus): FLT3-ITD-TKD dual mutants induce hyperactivation of STAT5 and up-regulation of its downstream targets Bcl-x(L) and RAD51 in Ba/F3 cells

STAT5A [nuclear factor] up-regulates Proliferation (phenotype) (indirect).
  Evidence (PMID 15353555; Homo sapiens, culture condition:CD34+ cell): Here we report that a persistent activation of STAT5A in human CD34+ cells results in enhanced self-renewal. STAT5A drives the expression of a number of proto-oncogenes and cytokines in human CD34+ cells, as well as a number of erythroid-specific genes, favoring erythroid over myeloid differentiation and providing a long-term proliferative advantage for erythroid progenitors.
  Evidence (PMID 20535135; Homo sapiens, mast cell): Specifically, SCF-induced activation of JAK2 in human mast cells has been shown to activate STAT5 and STAT6. STAT5 contributes to mast cell homeostasis, by mediating proliferation, survival, and mediator release.
  Evidence (PMID 10072077; Homo sapiens): Here, we demonstrate that, while lymphoid development is normal, Stat5a/b mutant peripheral T cells are profoundly deficient in proliferation and fail to undergo cell cycle progression or to express genes controlling cell cycle progression

STAT5A [nuclear factor] down-regulates Apoptosis (phenotype) (indirect).
  Evidence (PMID 14530308; Homo sapiens, lymphoid cell): Specific inhibition of Stat5a/b promotes apoptosis of IL-2-responsive primary and tumor-derived lymphoid cells

STAT5A [nuclear factor] increases the expression of CDKN1A by transcriptional regulation (indirect).
  Evidence (PMID 15003515; Mus musculus): Flt3 Mutation Activates p21WAF1/CIP1 Gene Expression Through the Action of STAT5. Co-transfection of p21 promoter-luciferase constructs with Flt3-ITD plasmid into K562 and BaF3 cells results in the induction of p21 promoter activity and a -692/-684 STAT site is important for the induction. STAT5a binds specifically to this element and Flt3-ITD enhances the protein binding to this site.

STAT5A [nuclear factor] increases the expression of RAD51 by transcriptional regulation.
  Evidence (PMID 15626738; Mus musculus): FLT3-ITD-TKD dual mutants induce hyperactivation of STAT5 and up-regulation of its downstream targets Bcl-x(L) and RAD51 in Ba/F3 cells

STAT5A [nuclear factor] up-regulates the quantity of DNMT3A by transcriptional regulation.
  Evidence (PMID 26059451; Homo sapiens): … these data suggest that STAT5A positively regulates levels of DNMT3A, resulting in inactivation of tumor suppressor genes by epigenetic mechanisms in AML cells

STAT5A [nuclear factor] increases the expression of PIM (protein family) by transcriptional regulation (indirect).
  Evidence (PMID 29507660; Homo sapiens, MV4-11 cell): FLT3-ITD is the most frequent tyrosine kinase mutation in acute myeloid leukemia (AML) associated with poor prognosis. We previously reported that activation of STAT5 confers resistance to PI3K/Akt inhibitors on the FLT3-ITD-positive AML cell line MV4-11 and 32D cells driven by FLT3-ITD (32D/ITD) but not by FLT3 mutated in the tyrosine kinase domain (32D/TKD). Here, we report the involvement of Pim kinases expressed through STAT5 activation in acquisition of this resistance.

MECOM (Histone-lysine N-methyltransferase MECOM) [nuclear factor] down-regulates the activity of RUNX1 [nuclear factor] by binding.
  Evidence (PMID 17575132; Mus musculus): The results that we present here support this model and show that EVI1 interacts with and inhibits RUNX1. As for GATA1, EVI1 seems to repress RUNX1 function by interacting specifically with its DNA-binding domain Runt, leading to destabilization and dissolution of the DNA-RUNX1 complex.

ZBTB16 (Zinc finger and BTB domain-containing protein 16) [nuclear factor] down-regulates Proliferation (phenotype) (indirect).
  Evidence (PMID 9710637; Mus musculus, 32D cell): PLZF expression in 32DG/GM cells is associated with growth suppression and G1 arrest.

ZBTB16 [nuclear factor] up-regulates Apoptosis (phenotype) (indirect).
  Evidence (PMID 9710637; Mus musculus, 32D cell): PLZF overexpression leads to apoptosis.

SOX4 (Transcription factor SOX-4) [nuclear factor] up-regulates Proliferation (phenotype) (indirect).
  Evidence (PMID 24183681; Homo sapiens, acute myeloid leukemia cell): These data demonstrate an HSC cell intrinsic role for Sox4 on proliferation induced by loss of C/EBPα.

SOX4 [nuclear factor] down-regulates Differentiation (phenotype) (indirect).
  Evidence (PMID 24183681; Homo sapiens, leukemia cell): Collectively, our experiments identified the oncogene Sox4 as a factor mediating increased serial-replating ability and blocked differentiation of Cebpa-deficient progenitors.

SOX4 [nuclear factor] up-regulates the activity of CTNNB1 by binding.
  Evidence (PMID 17875931; Homo sapiens, SW-480 cell): We have demonstrated that Sox17 and Sox4 can directly interact with β-catenin and TCF/LEF proteins.Sox4 enhances β-catenin/TCF activity and the proliferation of SW480 cells.In contrast, Sox4 may function to stabilize β-catenin protein.
  Evidence (PMID 24970928; Homo sapiens, pro-B-lymphocyte): The findings in this study raise the possibility that Sox4 may also antagonize Lef1 (Tcf1 is not expressed in pro-B lymphocytes) function by controlling the stability of β-catenin in pro-B lymphocytes.

FOXO (protein family: FOXO6, FOXO3, FOXO4, FOXO1) [nuclear factor] down-regulates Proliferation (phenotype) (indirect).
  Evidence (PMID 14976264; Homo sapiens, HEK-293 cell): Sirt1 increased foxo3's ability to induce cell cycle arrest and resistance to oxidative stress

FOXO (protein family) [nuclear factor] up-regulates Apoptosis (phenotype) (indirect).
  Evidence (PMID 14976264; Homo sapiens, HEK-293 cell): Sirt1 inhibited foxo3's ability to induce cell death.

FOXO (protein family) [nuclear factor] increases the expression of IDH1 by transcriptional regulation.
  Evidence (PMID 25648147; Homo sapiens): We identify FOXOs as transcriptional activators of IDH1. FOXOs promote IDH1 expression and thereby maintain the cytosolic levels of α-ketoglutarate and NADPH.

FOXO (protein family) [nuclear factor] up-regulates the quantity of CDKN1B by transcriptional regulation.
  Evidence (PMID 10783894; Mus musculus): AFX transcriptionally activates p27kip1, resulting in increased protein levels.

PIP3 (small molecule) [receptor] up-regulates the activity of PDPK1 by relocalization.
  Evidence (PMID 21798082; Homo sapiens): Pip3 acts in turn as a docking site for two kinases, phosphoinositide-dependent kinase 1 (PDK1) and AKT, and the subsequent phosphorylation of AKT at serine 308 by PDK1, leading to AKT activation.
  Evidence (PMID 9637919; Chlorocebus aethiops): In response to PDGF, binding of ptdlns (3,4,5)p3 and/or ptdlns(3,4)p2 to the PH domain of PDK-1 causes its translocation to the plasma membrane where it co-localises with PKB, significantly contributing to the scale of PKB activation.

PIP3 (small molecule) [receptor] up-regulates the activity of PDPK1 by chemical activation.
  Evidence (PMID 9094314; in vitro): We tested the kinase in the presence of several inositol phospholipids and found that only low micromolar concentrations of the D enantiomers of either phosphatidylinositol 3,4,5-triphosphate (PtdIns(3,4,5)P3) or PtdIns(3,4)P2 were effective in potently activating the kinase, which has been named PtdIns(3,4,5)P3-dependent protein kinase-1 (PDK1)
  Evidence (PMID 19951971; Homo sapiens): PIP3 recruits PDK1 and AKT to the plasma membrane, where PDK1 phosphorylates AKT on Thr308 in the activation loop of the kinase domain.

EGFR (Epidermal growth factor receptor) [receptor] up-regulates PI3K (complex) by binding.
  Evidence (PMID 26918608; Homo sapiens, MCF-7 cell, breast cancer cell): P85alpha promotes nucleolin transcription and subsequently enhances EGFR mRNA stability and EGF-induced malignant cellular transformation.

DVL1 (Segment polarity protein dishevelled homolog DVL-1) up-regulates the activity of CTNNB1 by binding.
  Evidence (PMID 15735151; Homo sapiens): Activated DVL binds and inhibits the phosphorylation of beta-catenin by GSK3B, blocking beta-catenin degradation so that beta catenin accumulates and translocates to the nucleus, where it interacts with the t cell specific factor (tcf)/lymphoid enhancer binding factor 1 (lef-1) transcription factor and induces the transcription of target genes such as c-jun, c-myc, and cyclin d1.

IDH1 (Isocitrate dehydrogenase [NADP] cytoplasmic) up-regulates the quantity of 2-oxoglutarate(2-) (small molecule) by chemical modification.
  Evidence (PMID 29090344; Homo sapiens): Two of the most commonly mutated genes in AML encode for two isoforms of isocitrate dehydrogenase (IDH), IDH1 and IDH2. IDH1 and IDH2 are two isoforms of isocitrate dehydrogenase that perform crucial roles in cellular metabolism. Somatic mutations in either of these two genes impart a neomorphic enzymatic activity upon the encoded enzymes resulting in the ability to convert α-ketoglutarate (αKG) into the oncometabolite R2-hydroxyglutarate (R2-HG), which can competitively inhibit multiple αKG-dependent dioxygenases.

NRAS (GTPase NRas) up-regulates the activity of PI3K (complex) by binding.
  Evidence (PMID 21779497; Homo sapiens): Grb2 binds and activates sos, which then activates ras, and this activates p110 independently of p85./it was also described that ras interacts with pi3k in a direct manner./lysine residue 227 is essential for the interaction of ras with pi3k

NRAS up-regulates the activity of BRAF by binding.
  Evidence (PMID 21779497; Homo sapiens): The raf family of proteins (raf-1, a-raf, and b-raf) is serine/threonine kinases that bind to the effector region of ras-gtp, thus inducing translocation of the protein to the plasma membrane. Once there, raf proteins are activated and phosphorylated by different protein kinases.

KRAS (GTPase KRas) up-regulates PI3K (complex) by binding.
  Evidence (PMID 21779497; Homo sapiens): Grb2 binds and activates sos, which then activates ras, and this activates p110 independently of p85./it was also described that ras interacts with pi3k in a direct manner./lysine residue 227 is essential for the interaction of ras with pi3k phosphatidylinositol 3-kinase (pi3k) is one of the main effector pathways of ras, regulating cell growth, cell cycle entry, cell survival, cytoskeleton reorganization, and metabolism.

KRAS up-regulates the activity of BRAF by binding.
  Evidence (PMID 21779497; Homo sapiens): The raf family of proteins (raf-1, a-raf, and b-raf) is serine/threonine kinases that bind to the effector region of ras-gtp, thus inducing translocation of the protein to the plasma membrane. Once there, raf proteins are activated and phosphorylated by different protein kinases.

BRAF (Serine/threonine-protein kinase B-raf) up-regulates the activity of ERK1/2 (protein family) (indirect).
  Evidence (PMID 21900390; Homo sapiens): RAF, a cytoplasmic serine-threonine protein kinase, is a member of the RAS-RAF-MEK-ERK cell-signaling pathway [also known as the MAP kinase (MAPK) pathway], and it plays an essential role in mediating cellular differentiation, proliferation, senescence, and survival in response to extracellular cues. Raf phosphorylates and activates MAP-ERK kinase (MEK), which phosphorylates and activates extracellular signal-regulated kinase (ERK).

BRAF up-regulates the activity of MEK1/2 (protein family) by phosphorylation.
  Evidence (PMID 8413257; in vitro): Raf-1 phosphorylation of MEK activated it, as judged by its ability to stimulate the phosphorylation of myelin basic protein by glutathione S-transferase-ERK1.
  Evidence (PMID 21900390; Homo sapiens): BRAFV600E has been shown to initiate thyroid follicular cell transformation. The BRAFV600E mutation disrupts the hydrophobic interaction, enabling the BRAF kinase to fold into a catalytically active formation, resulting in an almost 500-fold increase in kinase activity. Mutant BRAF can dimerize and activate MEK without Ras activation.

BRAF up-regulates MEK1/2 (protein family) by phosphorylation.
  Evidence (PMID 8668348; Homo sapiens): We show that, consequently, b-raf interacts with mek-1 and mek-2 with a better affinity than does c-raf-1, thus strengthening the notion that b-raf is a stronger mek activator than c-raf-l.

CBL (E3 ubiquitin-protein ligase CBL) down-regulates the activity of KIT [receptor] by ubiquitination.
  Evidence (PMID 15315962; Homo sapiens): KIT binds to and induces the phosphorylation of Cbl proteins, which in turn act as E3 ligases, mediating the ubiquitination and degradation of KIT and themselves. Tyrosine kinase binding and RING finger domains of Cbl are essential for Cbl-mediated ubiquitination and degradation of KIT.

CBL down-regulates the activity of FLT3 [receptor] by binding.
  Evidence (PMID 19276253; Mus musculus, BA/F3 cell): Functionally, CBL negatively regulated FMS-like tyrosine kinase 3 (FLT3) activity and interacted with human FLT3 via the autophosphorylation sites Y589 and Y599 and colocalized in vivo.

MAPK8 (Mitogen-activated protein kinase 8) up-regulates SIRT1 by phosphorylation at Thr530 (YLSELPPtPLHVSED), Ser47 (DGPGLERsPGEPGGA), Ser27 (ADREAASsPAGEPLR).
  Evidence (PMID 20027304; Homo sapiens; This phosphorylation increased sirt1 nuclear localization): Human sirt1 was phosphorylated by jnk1 on three sites: ser27, ser47, and thr530 and this phosphorylation of sirt1 increased its nuclear localization and enzymatic activity. Surprisingly, jnk1 phosphorylation of sirt1 showed substrate specificity resulting in deacetylation of histone h3, but not p53.

CDKN1B (Cyclin-dependent kinase inhibitor 1B) down-regulates CDK1 by binding.
  Evidence (PMID 15340381; Homo sapiens): P21 and p27 are key inhibitors of both cdk1 and cdk2.

NOTCH1 (Neurogenic locus notch homolog protein 1) up-regulates Differentiation (phenotype) (indirect).
  Evidence (PMID 18342499; Homo sapiens): Genetic ablation or activation of the pathway reveals that Notch signalling promotes differentiation of the hair follicle, sebaceous gland and interfollicular epidermal lineages

NOTCH1 increases the expression of HES1 [nuclear factor] by transcriptional regulation (indirect).
  Evidence (PMID 19165418; Homo sapiens): Several lines of evidence have suggested that these genes are indeed direct notch target genes: a) the promoters of hes1, hes5 and hes7 as well as hey1, hey2 and heyl subfamily of hes, related with yrpw motif) can be activated by a constitutive active form of notch1.

GSK3B (Glycogen synthase kinase-3 beta) destabilizes MYC [nuclear factor] by phosphorylation at Thr58 (KKFELLPtPPLSPSR).
  Evidence (PMID 14563837; Homo sapiens): Conversely, overexpression of gsk-3 alpha or gsk-3 beta enhances thr-58 phosphorylation and ubiquitination of c-myc

GSK3B down-regulates CCND1 [nuclear factor] by phosphorylation at Thr286 (EEVDLACtPTDVRDV).
  Evidence (PMID 16504004; Homo sapiens, breast cancer cell): Phosphorylation of cyclin d1 on a single threonine residue near the carboxyl terminus (thr-286) positively regulates proteasomal degradation of d1. Now, we demonstrate that glycogen synthase kinase-3beta (gsk-3beta) phosphorylates cyclin d1 specifically on thr-286, thereby triggering rapid cyclin d1 turnover now, we demonstrate that glycogen synthase kinase-3beta (gsk-3beta) phosphorylates cyclin d1 specifically on thr-286, thereby triggering rapid cyclin d1 turnover.

RAD51 (DNA repair protein RAD51 homolog 1) up-regulates DNA_repair (phenotype) (indirect).
  Evidence (PMID 27660832): Rad51 is a key component of homologous recombination (HR) to repair DNA double-strand breaks and it forms Rad51 recombinase filaments of broken single-stranded DNA to promote HR. In addition to its role in DNA repair and cell cycle progression, Rad51 contributes to the reprogramming process during the generation of induced pluripotent stem cells

MCL1 (Induced myeloid leukemia cell differentiation protein Mcl-1) down-regulates BAK1 by binding.
  Evidence (PMID 17289999; Homo sapiens): Bax is held in check by mcl1, bcl-2, and either bcl2l1 or bcl2l2, or by all four. They bind a primed conformer of bak or bax

MCL1 down-regulates BAX by binding.
  Evidence (PMID 17289999; Homo sapiens): Which of the multiple pro-survival proteins that can bind Bax (fig. S15A) can functionally restrain it? Mcl-1 must, because neutralizing Mcl-1 by enforced Noxa expression rendered MEFs containing only Bax (Bak KO cells) sensitive to the Bad BH3 mimetic ABT-737 (Fig. 4A), which inactivates Bcl-2, Bcl-xL, and Bcl-w

SOS1 (Son of sevenless homolog 1) up-regulates the activity of NRAS as a guanine nucleotide exchange factor.
  Evidence (PMID 11560935; Homo sapiens, neuron): Sos and Ras-GRF are two families of guanine nucleotide exchange factors that activate Ras proteins in cells. Sos proteins are ubiquitously expressed and are activated in response to cell-surface tyrosine kinase stimulation Sos1 and Ras-GRF1 activate the Ras proteins Ha-Ras, N-Ras, and Ki-Ras

SOS1 up-regulates KRAS as a guanine nucleotide exchange factor.
  Evidence (PMID 25624485; Homo sapiens; Ras proteins bind GDP/GTP and possess intrinsic GTPase activity.): Because the KRAS-GDP to KRAS-GTP transition catalyzed by the GEF, son of sevenless 1 (SOS1), represents the rate-limiting step for nucleotide exchange, disrupting the activating SOS1/KRAS protein interaction has also been the focus of drug development efforts

INPP5D (Phosphatidylinositol 3,4,5-trisphosphate 5-phosphatase 1) down-regulates the quantity of PIP3 (small molecule) [receptor] by chemical modification.
  Evidence (PMID 12421919; Homo sapiens): Two inositol phosphatases implicated in the degradation of PI(3, 4, 5)P3, namely the 5_ phosphatase Src homology 2 domain containing inositol polyphosphate phosphatase (SHIP) and the 3_ phosphatase and tensin homolog deleted on chromosome ten

SIRT1 (NAD-dependent protein deacetylase sirtuin-1) destabilizes TP53 [nuclear factor] by deacetylation.
  Evidence (PMID 25280219; Homo sapiens): SIRT1 overexpression was associated with down-modulation of p53 activity in FLT3-ITD AML CD34+ cells. SIRT1 can negatively regulate p53 by deacetylating several lysine sites

DNMT3A (DNA (cytosine-5)-methyltransferase 3A) up-regulates Differentiation (phenotype) (indirect).
  Evidence (PMID 27639498; Homo sapiens): The DNA methyltransferase 3 genes (DNMT3A and DNMT3B) encode methyltransferases that catalyze the addition of a methyl group to the cytosine residue of CpG dinucleotide; therefore they play an essential role in DNA methylation and gene silencing regulatory processes. DNMT3A function is involved in hematopoietic stem cells (HSCs) renewal and myeloid differentiation.

DNMT3A represses the expression of HOXA9 [nuclear factor] by transcriptional regulation (indirect).
  Evidence (PMID 24280869; Homo sapiens): HOXA9 is significantly upregulated in both categories of DNMT3A modifications and this has been associated with poor prognosis in AML before (Figure 3d). In fact, almost the entire HOXA and HOXB cluster were significantly upregulated in AML samples with either epimutation or mutation in DNMT3A.

DNMT3A represses the expression of MEIS1 [nuclear factor] by transcriptional regulation (indirect).
  Evidence (PMID 28288143; Homo sapiens): Our results indicate that, in the absence of mixed lineage leukemia fusions, an alternative pathway for engaging an oncogenic MEIS1-dependent transcriptional program can be mediated by DNMT3A mutations.Under these circumstances, those AML patients carrying the alteration in the DNA methyltransferase would undergo a hypomethylation event at the MEIS1 promoter that would lead to the overexpression of this key oncogene in leukemia.

DNMT3A represses the expression of CDKN2A by transcriptional regulation (indirect).
  Evidence (PMID 26350239; Homo sapiens): Quantitative real-time PCR (qPCR) was used to investigate the effect of DNMT3A on p18INK4C expression, along with the other INK4 members, including p15INK4B, p16INK4A and p19INK4D. The results showed that the depletion of DNMT3A increased the transcriptional levels of the four members of the INK4 family

DNMT3A represses the expression of CCND1 [nuclear factor] by transcriptional regulation (indirect).
  Evidence (PMID 19786833; Homo sapiens): Based on one of these publications, we here showed that the interaction of Dnmt3a with c-myc promote the specific methylation of CG dinucleotides localized in c-myc boxes of promoter regions of CDKN2a, CCND1 and TIMP2 genes. Acellular experiments corroborated and complemented these results by revealing that the specificity of consensus sequence for DNA methylation of Dnmt3a is increased in presence of c-myc.

PIM (protein family: PIM1, PIM3, PIM2) down-regulates Apoptosis (phenotype) (indirect).
  Evidence (PMID 16146838; Homo sapiens, hematopoietic cell): The results of 2 microarray experiments demonstrated that the aberrant activation of STAT proteins by Flt3-ITDs resulted in the up-regulation of several STAT5-responsive genes, such as Pim-1, Pim-2, and members of the SOCS (suppressor of cytokine signaling) protein family. These results are particularly interesting because recent data point to an important role of Pim kinases in the antiapoptosis of hematopoietic cells.

PIM (protein family) down-regulates BAD by phosphorylation at Ser118 (GRELRRMsDEFVDSF).
  Evidence (PMID 10837473; Homo sapiens): Similar to pim1, pim2 phosphorylates bad, which antagonizes the pro-apoptotic function of bax

ETV6 (Transcription factor ETV6) [nuclear factor] up-regulates Differentiation (phenotype) (indirect).
  Evidence (PMID 15958056; Homo sapiens, UT-7 cell, B-lymphoblastoid cell line): We thus conclude that TEL is also an accelerator for erythroid differentiation upon cytokine stimulation in human hematopoietic cells. We demonstrated in the present study that TEL accelerates erythroid differentiation induced by a physiological cytokine EPO in human leukemia cell line UT-7/GM.

EP300 (Histone acetyltransferase p300) [nuclear factor] up-regulates Differentiation (phenotype) (indirect).
  Evidence (PMID 20660310; Homo sapiens): Switch to beta-catenin/p300-mediated gene expression is an essential first step in initiating normal cellular differentiation

EZH2 (Histone-lysine N-methyltransferase EZH2) [nuclear factor] represses the expression of HOXA9 [nuclear factor] by transcriptional regulation.
  Evidence (PMID 20565746; Homo sapiens): These data support the proposed regulatory impact of particular PRC2-proteins in expression of HOXA9 and HOXA10 in NK/T-cells. In mammalian cells knockdown of PRC2 components EZH2 or PHF1 led to upregulated HOXA gene expression.

PDPK1 (3-phosphoinositide-dependent protein kinase 1) up-regulates the activity of AKT (protein family) by phosphorylation at Thr308 (KDGATMKtFCGTPEY).
  Evidence (PMID 15718470; Homo sapiens): Akt/PKB activation requires the phosphorylation of Thr308 in the activation loop by the phosphoinositide-dependent kinase 1 (PDK1) and Ser473 within the carboxyl-terminal hydrophobic motif by an unknown kinase.
  Evidence (PMID 15743829; Homo sapiens): 3-phosphoinositide-dependent kinase 1 (PDK1) phosphorylates the activation loop of a number of protein serine/threonine kinases of the AGC kinase superfamily, including protein kinase B (PKB; also called Akt),
  Evidence (PMID 10226025; Rattus norvegicus, brain): Protein kinase B (PKB) is activated by phosphorylation of Thr308 and of Ser473. Thr308 is phosphorylated by the 3-phosphoinositide-dependent protein kinase-1 (PDK1) but the identity of the kinase that phosphorylates Ser473 (provisionally termed PDK2) is unknown.
  Evidence (PMID 9512493; Homo sapiens, muscle, skeletal muscle, myotube): The activation of PKBbeta and PKBamma by PDK11 was accompanied by the phosphorylation of the residues equivalent to Thr308 in PKBalpha, namely Thr309 (PKBbeta) and Thr305 (PKBgamma)
  Evidence (PMID 12808134; Mus musculus): Akt1 and akt2 are phosphorylated and activated by the protein kinase pdk1 at thr-308 or thr-309, respectively, in the activation t-loop, and further activation occurs through phosphorylation at ser-473 or ser-474, respectively. In this paper, we demonstrate that this is indeed the case, and report the purification and initial characterization of a 3 phosphoinositide-dependent protein kinase, pdk1, which activates pkb by phosphorylating it at thr308. Akt is directly phosphorylated and activated by pdk1. Akt/pkb activation requires the phosphorylation of thr308 in the activation loop by the phosphoinositide-dependent kinase 1 (pdk1).

CDK1 (Cyclin-dependent kinase 1) up-regulates KAT5 by phosphorylation at Ser90 (LPGSRPGsPEREVPA), Ser86 (TKNGLPGsRPGSPER).
  Evidence (PMID 16103124; Homo sapiens): Moreover, app stabilized tip60 through cdk-dependent phosphorylation

CDK1 down-regulates CUX1 by phosphorylation at Ser1270 (YQQKPYPsPKTIEDL), Ser1237 (TEYSQGAsPQPQHQL).
  Evidence (PMID 11584018; Homo sapiens): Phosphorylation of serines 1237 and 1270 caused inhibition of dna binding in vitro. In cotransfection studies, cyclin a-cdk1 inhibited cdp/cux stable dna binding and prevented repression of the p21(waf1) reporter.

BAX (Apoptosis regulator BAX) up-regulates Apoptosis (phenotype) (indirect).
  Evidence (PMID 23567751; Homo sapiens): The mitochondrial pathway of apoptosis proceeds when the outer mitochondrial membrane (OMM) is compromised by the pro-apoptotic BCL-2 family members, BAK and BAX. Once activated, BAK and BAX form proteolipid pores in the OMM leading to mitochondrial outer membrane permeabilization (MOMP), and the release of inner membrane space proteins, such as cytochrome c, which promotes caspase activation.

BAK1 (Bcl-2 homologous antagonist/killer) up-regulates Apoptosis (phenotype) (indirect).
  Evidence (PMID 23567751; Homo sapiens): The mitochondrial pathway of apoptosis proceeds when the outer mitochondrial membrane (OMM) is compromised by the pro-apoptotic BCL-2 family members, BAK and BAX. Once activated, BAK and BAX form proteolipid pores in the OMM leading to mitochondrial outer membrane permeabilization (MOMP), and the release of inner membrane space proteins, such as cytochrome c, which promotes caspase activation.

BAD (Bcl2-associated agonist of cell death) down-regulates Proliferation (phenotype) (indirect).
  Evidence (PMID 23725574; Homo sapiens, NCI-H292 cell, NCI-H1299 cell, A-549 cell, NCI-H460 cell, SK-MES-1 cell): Our data suggested that increased expression of BAD enhance apoptosis and has negative influence on cell proliferation and tumor growth in NSCLC. Bad is a new potential target for tumor interventions.

BAD up-regulates Apoptosis (phenotype) (indirect).
  Evidence (PMID 23725574; Homo sapiens, NCI-H292 cell, NCI-H1299 cell, A-549 cell, NCI-H460 cell, SK-MES-1 cell): Our data suggested that increased expression of BAD enhance apoptosis and has negative influence on cell proliferation and tumor growth in NSCLC. Bad is a new potential target for tumor interventions.

MEK1/2 (protein family: MAP2K2, MAP2K1) up-regulates ERK1/2 (protein family) by phosphorylation.
  Evidence (PMID 11971971; Homo sapiens): Mapk1 is phosphorylated by map2k1/mek1 and map2k2/mek2 on thr-185 and tyr-187 in response to external stimuli like insulin or ngf. Both phosphorylations are required for activity.

CCND1 (G1/S-specific cyclin-D1) [nuclear factor] up-regulates Proliferation (phenotype) (indirect).
  Evidence (PMID 11731443; Homo sapiens, hepatocyte): Cyclin D1 regulates mitogen-dependent progression through G1 phase in cultured cells, and its overexpression in malignant cells is thought to contribute to autonomous proliferation in vivo.
  Evidence (PMID 18177723; Homo sapiens): Cyclin D1 is necessary for proliferation of different cell types, including myogenic cells.

CUX1 (Homeobox protein cut-like 1) represses the expression of PIK3IP1 by transcriptional regulation.
  Evidence (PMID 24316979; Homo sapiens): We demonstrate that CUX1 deficiency activates phosphoinositide 3-kinase (PI3K) signaling through direct transcriptional downregulation of the PI3K inhibitor PIK3IP1 (phosphoinositide-3-kinase interacting protein 1), leading to increased tumor growth and susceptibility to PI3K-AKT inhibition.

KAT5 (Histone acetyltransferase KAT5) down-regulates SRSF2 by acetylation at Lys52 (IPRDRYTkESRGFAF).
  Evidence (PMID 21157427; Homo sapiens): In this study, we provide the first evidence that the acetyltransferase tip60 acetylates srsf2 on its lysine 52 residue inside the rna recognition motif, and promotes its proteasomal degradation.

SRSF2 (Serine/arginine-rich splicing factor 2) increases the expression of MDM2 by transcriptional regulation.
  Evidence (PMID 27524244; Homo sapiens): Using MDM2 P1 and P2 promoter-reporter systems, we screened clones regulating MDM2 transcriptions in a p53-independent manner by overexpression. Nine clones from the screening library showed enhanced MDM2 promoter activity and MDM2 expression in p53-deficient HCT116 cells. Among them, six clones, including NTRK2, GNA15, SFRS2, EIF5A, ELAVL1, and YWHAB mediated MAPK signaling for expressing MDM2.

ASXL1 (Polycomb group protein ASXL1) represses the expression of HOXA9 [nuclear factor] by transcriptional regulation (indirect).
  Evidence (PMID 22897849; Homo sapiens): ASXL1 siRNA in human primary CD34+ cells form cord blood results in upregulation of HOXA5 and HOXA9 with ASXL1 knockdown (KD) as revealed by quantitative real-time PCR

ASXL1 increases the expression of CDKN2A by transcriptional regulation.
  Evidence (PMID 29967380; Mus musculus): Modeling ASXL1 mutation revealed impaired hematopoiesis caused by derepression of p16Ink4a through aberrant PRC1-mediated histone modification. These results indicated that loss of protein interaction between Asxl1 mutant and Bmi1 affected the activity of PRC1, and subsequent derepression of p16Ink4a by aberrant histone ubiquitination could induce cellular senescence, resulting in low-risk MDS-like phenotypes in Asxl1G643fs/+ mice.

ASXL1 up-regulates the activity of RARA [nuclear factor] by binding.
  Evidence (PMID 16606617; Homo sapiens, HeLa cell): Therefore, ASXL1, a vertebrate PcG/TrxG protein, may mediate RA-regulated cell growth by modulating RAR activity.Finally, the ASXL1-induced accumulation of acetylated H3 may enhance the RAR-mediated transcriptional activity. In this study, we demonstrate that mammalian ASXL1 interacts with the AF-2 AD core of RAR (and RXR) through a novel, promiscuous NR box (LVMQLL) and enhances transcriptional activity of the receptors in certain cells.

ASXL1 up-regulates the activity of NCOA1 [nuclear factor] by binding.
  Evidence (PMID 16606617; Homo sapiens): We also show that ASXL1 associates specifically with SRC-1 and cooperates synergistically in the transcriptional activation. Further data indicated that the transactivation domain (AD; amino acids 300–655) of ASXL1, newly defined in this study, interacts with the C-terminal AD2 (amino acids 1217–1441) of SRC-1, suggesting that one AD cooperates with the other AD in transcriptional activation by RAR.

ASXL1 increases the expression of RARA [nuclear factor] by transcriptional regulation (indirect).
  Evidence (PMID 16606617; Homo sapiens): We also show that ASXL1 associates specifically with SRC-1 and cooperates synergistically in the transcriptional activation. Further data indicated that the transactivation domain (AD; amino acids 300–655) of ASXL1, newly defined in this study, interacts with the C-terminal AD2 (amino acids 1217–1441) of SRC-1, suggesting that one AD cooperates with the other AD in transcriptional activation by RAR.

ASXL1 up-regulates the activity of RXRA [nuclear factor] by binding.
  Evidence (PMID 16606617; Homo sapiens, HeLa cell): In this study, we demonstrate that mammalian ASXL1 interacts with the AF-2 AD core of RAR (and RXR) through a novel, promiscuous NR box (LVMQLL) and enhances transcriptional activity of the receptors in certain cells.

PIK3IP1 (Phosphoinositide-3-kinase-interacting protein 1) down-regulates the activity of PI3K (complex) by binding.
  Evidence (PMID 24316979; Homo sapiens): We demonstrate that CUX1 deficiency activates phosphoinositide 3-kinase (PI3K) signaling through direct transcriptional downregulation of the PI3K inhibitor PIK3IP1 (phosphoinositide-3-kinase interacting protein 1), leading to increased tumor growth and susceptibility to PI3K-AKT inhibition.

RARA (Retinoic acid receptor alpha) [nuclear factor] represses the expression of CCNA1 by transcriptional regulation.
  Evidence (PMID 11090075; Homo sapiens, NB-4 cell): RARα is involved in the regulation of cyclin A1. Further studies using ligands selective for various retinoic acid receptors suggested that cyclin A1 expression is negatively regulated by activated RARα.

RARA [nuclear factor] up-regulates RXRA [nuclear factor] by binding.
  Evidence (PMID 1310351; Homo sapiens): Here we report that the transcriptional activity of rar and rxr can be reciprocally modulated by direct interactions between the two proteins

RXRA (Retinoic acid receptor RXR-alpha) [nuclear factor] up-regulates RARA [nuclear factor] by binding.
  Evidence (PMID 1310351; Homo sapiens): Here we report that the transcriptional activity of rar and rxr can be reciprocally modulated by direct interactions between the two proteins

NCOA1 (Nuclear receptor coactivator 1) [nuclear factor] up-regulates the activity of ASXL1 by binding.
  Evidence (PMID 16606617; Homo sapiens, HeLa cell): We also show that ASXL1 associates specifically with SRC-1 and cooperates synergistically in the transcriptional activation.Therefore, both the ability to bind SRC-1 and the autonomous activation of ASXL1 are required for its coactivator function. Further data indicated that the transactivation domain (AD; amino acids 300–655) of ASXL1, newly defined in this study, interacts with the C-terminal AD2 (amino acids 1217–1441) of SRC-1, suggesting that one AD cooperates with the other AD in transcriptional activation by RAR.

NCOA1 [nuclear factor] increases the expression of RARA [nuclear factor] by transcriptional regulation (indirect).
  Evidence (PMID 16606617; Homo sapiens): We also show that ASXL1 associates specifically with SRC-1 and cooperates synergistically in the transcriptional activation. Further data indicated that the transactivation domain (AD; amino acids 300–655) of ASXL1, newly defined in this study, interacts with the C-terminal AD2 (amino acids 1217–1441) of SRC-1, suggesting that one AD cooperates with the other AD in transcriptional activation by RAR.

Genes: AFF1, AFF4, AKT1, AKT2, AKT3, ASXL1, ASXL2, BAD, BAK1, BAX, BCL2, BCL2L1, BCOR, BCORL1, BRAF, CBL, CBLB, CCNA1, CCND1, CCNT1, CDK1, CDK6, CDK9, CDKN1A, CDKN1B, CDKN2A, CEBPA, CEBPB, CSF2RA, CSF2RB, CTBP1, CTNNB1, CUX1, DNMT3A, DOT1L, DVL1, EGFR, EP300, ETV6, EZH2, FBXW7, FLT3, FLT3LG, FOS, FOXO1, FOXO3, FOXO4, FOXO6, FZD4, GRB10, GRB2, GSK3B, HES1, HHEX, HOXA9, ID1, IDH1, IDH2, IGF1, INPP5D, JAK2, JUN, KAT5, KDM5A, KIT, KITLG, KLF2, KRAS, MAP2K1, MAP2K2, MAPK1, MAPK3, MAPK8, MCL1, MDM2, MECOM, MECP2, MEIS1, MEN1, MLLT1, MTOR, MYC, NCOA1, NCOR2, NFKB1, NFYA, NFYB, NFYC, NOTCH1, NOTCH2, NOTCH3, NOTCH4, NPM1, NRAS, PARP1, PAX7, PDPK1, PHF6, PIK3CA, PIK3IP1, PIK3R1, PIM1, PIM2, PIM3, PRKAA1, PRKAA2, PRKAB1, PRKAB2, PRKAG1, PRKAG2, PRKAG3, PTEN, PTGS2, PTPN11, PTPN6, PTPRC, PTPRJ, RAC1, RAD21, RAD51, RARA, RELA, RUNX1, RXRA, SH2B3, SHC1, SIRT1, SNW1, SOS1, SOX4, SP1, SPI1, SRSF2, STAT3, STAT5A, TET2, TP53, TWIST1, UBTF, USP22, WT1, ZBTB16